MNXR133131: lignin peroxidase

Reaction: syringaldehyde + H2O2 = Acceptor + 2 H2O
Not balanced or not checked.
EC numbers: 1.11.1.14 (lignin peroxidase)

The same reaction in each source database:
- SABIO-RK 7021: H2O2 + Syringaldehyde = 2 H2O + Oxidized donor
